Relations of Homo sapiens OPN1MW2 in Comparative Toxicogenomics Database, through Pathway Commons

OPN1MW2 is affected by Resveratrol [PMID 23557933]; benzo[a]pyrene [PMID 27901495]; valproic acid [PMID 29154799].